Pathway figure: MicroRNAs that regulate the core components of Hippo signaling pathway
Paper: MicroRNAs Regulating Hippo-YAP Signaling in Liver Cancer. Na-Hyun Lee, et al. Biomedicines. 2021 Apr;9(4):347. PMC8067275, F1
Possible Homo sapiens genes, matched automatically to the figure's text: NF2, MST1, MIR650, LATS2, LATS1, AREG, VGLL4

Caption: MicroRNAs that regulate the core components of Hippo signaling pathway. Several microRNAs are involved in kinase cascade (MST1/2 and LATS1/2) and downstream effectors (YAP/TAZ) of the Hippo signaling pathway in liver cancer as either oncogenes or tumor suppressors. Abbreviations: NF2, Neurofibromin 2; MST1/2, Mammalian STE20-like 1/2; SAV, Salvador; LATS1/2, Large Tumor Suppressor 1/2; MOB, Mps one binder kinase activator; YAP/TAZ, Yes-associated protein and transcriptional coactivator with PDZ-binding motif; TEAD, TEA domain family member; VGLL4, Vestigial like family member 4; AREG, amphiregulin; CTGF, connective tissue growth factor; CYR61, Cysteine-rich angiogenic inducer 61.
